(4R)-4-hydroxy-N-[(2R)-2-hydroxy-very-long-chain-acyl]-1-O-[hydroxy(6-O-{6-O-[(1D-myo-inositol-1-O-yl)phosphoryl]-alpha-D-mannosyl}-1D-myo-inositol-1-O-yl)hydroxyphosphoryl]sphinganine (cpd44722) in ModelSEED biochemistry

formula C59H111NO26P2R2, charge -2; SMILES *CCCCCCCCCCCCCCCCCCCCC[C@H](O)C(=O)N[C@@H](COP(=O)([O-])O[C@@H]1[C@H](O)[C@H](O)[C@@H](O)[C@H](O)[C@H]1O[C@H]1O[C@H](COP(=O)([O-])O[C@@H]2[C@H](O)[C@H](O)[C@@H](O)[C@H](O)[C@H]2O)[C@@H](O)[C@H](O)[C@@H]1O)[C@H](O)[C@H](O)CCCCCCCCCCCCCC*

Synonyms: VLC-M(IP)2C; VLC-MIP2C; a very-long-chain inositol-phospho-mannosyl-inositol-phospho-alpha hydroxyphytoceramide; a very-long-chain mannose-(inositol phosphate)2-ceramide; a very-long-chain mannosyl-diphosphoinositol-(2'R)-2'-hydroxyphytoceramide; a very-long-chain mannosyl-diphosphoinositol-alpha-hydroxyphytoceramide; a very-long-chain mannosyl-diphosphoinositol-ceramide

MetaCyc VLC-MIP2C

Formed in:
- L-1-phosphatidyl-inositols + (4R)-4-hydroxy-N-[(2R)-2-hydroxy-very-long-chain-acyl]-1-O-{[6-O-(alpha-D-mannosyl)-1D-myo-inositol-1-O-yl]hydroxyphosphoryl}sphinganine <=> 1,2-Diacyl-sn-glycerol + (4R)-4-hydroxy-N-[(2R)-2-hydroxy-very-long-chain-acyl]-1-O-[hydroxy(6-O-{6-O-[(1D-myo-inositol-1-O-yl)phosphoryl]-alpha-D-mannosyl}-1D-myo-inositol-1-O-yl)hydroxyphosphoryl]sphinganine (rxn58707)
Consumed in:
- H2O + (4R)-4-hydroxy-N-[(2R)-2-hydroxy-very-long-chain-acyl]-1-O-[hydroxy(6-O-{6-O-[(1D-myo-inositol-1-O-yl)phosphoryl]-alpha-D-mannosyl}-1D-myo-inositol-1-O-yl)hydroxyphosphoryl]sphinganine <=> H+ + phosphoinositol-beta-mannoside-phosphoinositol + a very-long-chain (2'R)-2'-hydroxy-phytoceramide (rxn58956)